Relations of Homo sapiens ACOT2 in KEGG, through Pathway Commons
The pairs below are inferred automatically from reactions and complexes. Any citations are for those, not for the pair itself.

ACOT2 catalyses a step that follows the step catalysed by ACOT12; AWAT2; CHAT; CPT1A; CPT1B; CPT1C; CPT2 [PMID 1528846, 1988962, 9153233, 10092594, 10578051, 10817395 and 6 more]; DLAT; GCAT [PMID 2263504, 9153233, 10092594, 10578051, 10712613, 10817395 and 6 more]; GNPAT; GNPNAT1; LPCAT3; LPGAT1; MBOAT1; MBOAT7; PNPLA4; SOAT1; TAFAZZIN.
ACOT2 catalyses a step that precedes the step catalysed by AACS [PMID 16940157]; AASDHPPT; AWAT2; CPT1A [PMID 9691089, 16940157]; CPT1B [PMID 9344464, 16940157]; CPT1C [PMID 16940157]; CPT2 [PMID 1528846, 1988962, 7711730, 9153233, 10092594, 10578051 and 13 more]; DLAT [PMID 3174635, 9045657, 16049940, 16940157, 20470824, 22465940 and 3 more]; GCAT [PMID 3536927, 9153233, 10092594, 10578051, 10712613, 10817395 and 11 more]; SOAT1.